Reaction class: C1a-C2a:*-*:C2c-C2y; C1b-C1y:O2b+*+*-*+C1y+C1z:C2b-C1y; C2b-C1y:*-C1y:C1b+C2c-C1x+C1c; C2b-C1y:*-C1z:C1b+C2c-C1y+C2y; C2b-C1z:*+*-C1y+C1y:C1b+C2c-C1x+C1y; C2c-C1c:*-*:C1a+C1a+C2b-C1a+C1a+C1y; C2c-C1y:*-*:C1a+C1b+C2b-C1a+C1x+C1z
KEGG reaction class RC02992 (atom-type changes at the reaction centre, the different atoms and the matched atoms)

Substrate-product pairs
  trans,trans-Farnesyl diphosphate / beta-Cubebene

Reactions
  trans,trans-Farnesyl diphosphate <=> beta-Cubebene + Diphosphate (R10007)
